Candidate Homo sapiens genes, from OCR of the figure and alias matching: GPX4, LPO, RPLP0, GABPA, NFE2L2, KEAP1, LCN2, HMOX1, IL5, TERF1, TRH, AOX1

Caption: Schematic illustration of the in vivo process of DMY-bNE. DMY-bNE exhibits a “core-shell” structure. Upon oral administration, DMY-bNE penetrate both mucus layer and epithelium of GI, enter blood circulation, and target to liver tissue. Following endocytosis into hepatocytes, DMY-bNE release DMY into the cytoplasm. DMY ameliorates NAFLD by inhibiting hepatic ferroptosis through multiple mechanisms: (1) directly inhibiting iron-induced Fenton-like reactions, thereby reducing the production of ROS and LPO; (2) decreasing the hepatic iron pool by up-regulating LCN2 and down-regulating TRF; (3) activating the Nrf2/HO-1 pathway to exert antioxidant effects and further reduce the hepatic iron pool; (4) up-regulating GPX4 to inhibit intracellular Fenton-like reactions; and (5) enhancing the Xc− system to increase intracellular cystine and GSH levels
Paper: High Dihydromyricetin Loaded Biomimetic Nanoemulsion Ameliorated Early Nonalcoholic Fatty Liver Disease by Hepatic Ferroptosis Inhibition. Mingxing Yin, et al. Int J Nanomedicine. 2026;21(NA). PMC13012641, S1
Pathway figure: The in vivo process of DMY-bNE
